CadherinOther;StructuralAndAdhesion
Organism: Homo sapiens
Source: Almen2009, classes

Members (7):
DSC1, DSC2, DSC3, DSG1, DSG2, DSG3, DSG4